Organism: Homo sapiens

Regulation collected from pathway and interaction resources:
1. FGFR1 (Fibroblast growth factor receptor 1) acts on [this gene product] [BioGRID, CellCall, DIP, HINT, HPMR, HPRD, IntAct, Lit-BM-17, PhosphoPoint, SPIKE, Wang; PMID 1309595, 1383494, 8756477, 9624181, 10830168, 1722683, 22244757, 7730326, 10748122, 11030354, 11714710, 14613973, 1697263, 1709094, 18261743, 18441324, 22057274, 22955284, 28769084, 33961781, 8321198, 8576175, 8692946, 8663044, 10336501, 11032250, 25241761, 23597563, 16189514]
2. FGFR2 (Fibroblast growth factor receptor 2) acts on [this gene product] [BioGRID, CellCall, CellPhoneDB, DIP, HINT, HPRD, IntAct, Lit-BM-17, PhosphoPoint, SPIKE, Wang; PMID 10618369, 10339576, 11069186, 8663044, 11714710, 1697263, 22057274, 22955284, 23597563, 33961781, 7499435, 8576175, 14732692, 25241761, 17145710]
3. FGFR3 (Fibroblast growth factor receptor 3) acts on [this gene product] [CellCall, CellPhoneDB, DIP, HINT, HPRD, Lit-BM-17, PhosphoPoint, SPIKE, Wang; PMID 22244757, 9045692, 10574949, 14732692, 22955284, 8576175, 17145710]
4. FGFR4 (Fibroblast growth factor receptor 4) acts on [this gene product] [BioGRID, CellCall, CellPhoneDB, DIP, HINT, HPRD, Lit-BM-17, PhosphoPoint, Wang; PMID 10336501, 10736564, 7680645, 11714710, 1709094, 33961781, 25241761]
5. PRKCD (Protein kinase C delta type) activates [this gene product] [PhosphoSite, REACH, SIGNOR, Sparser; PMID 24595027, 26844696, 27773526, 29048426]
6. CSNK2A2 (Casein kinase II subunit alpha') acts on [this gene product] [HPRD, PhosphoPoint, SPIKE; PMID 12145206, 16189514]
7. FGFBP1 (Fibroblast growth factor-binding protein 1) activates [this gene product] [HPRD, SPIKE, Wang; PMID 11509569, 16713569]
8. CSNK2A1 (Casein kinase II subunit alpha) acts on [this gene product] [HPRD, PhosphoPoint; PMID 12145206]
9. Signalling regulators without a cited paper, each activates [this gene product]: IL6 [Wang]
10. Signalling regulators without a cited paper, each inhibits [this gene product]: MAPK1, MAPK3, SRC [Wang]
11. RFX1 (MHC class II regulatory factor RFX1) induces transcription of [this gene product] [ExTRI, GEREDB, HOCOMOCO, JASPAR, NTNU.Curated, TRRUST, DoRothEA confidence C; PMID 20189986, 22415835]
12. RFX2 (DNA-binding protein RFX2) induces transcription of [this gene product] [ExTRI, TRRUST, DoRothEA confidence D; PMID 22415835, 23647222]
13. RFX3 (Transcription factor RFX3) induces transcription of [this gene product] [ExTRI, TRRUST, DoRothEA confidence D; PMID 22415835, 23647222]
14. AR (Androgen receptor) regulates transcription of [this gene product] [HTRIdb; PMID 20610535]
15. E2F4 (Transcription factor E2F4) regulates transcription of [this gene product] [HTRIdb; PMID 17531812]
16. ETS2 (Protein C-ets-2) induces transcription of [this gene product] [ExTRI, NTNU.Curated, RegNetwork, TRED, DoRothEA confidence D; PMID 10849427]
17. PPARG (Peroxisome proliferator-activated receptor gamma) induces transcription of [this gene product] [ExTRI, NTNU.Curated, TRRUST, DoRothEA confidence D; PMID 22522926]
18. STAT3 (Signal transducer and activator of transcription 3) represses transcription of [this gene product] [TRRUST, DoRothEA confidence D; PMID 14673954]
19. hsa-miR-18a-5p targets the mRNA of [this gene product] [miRTarBase; PMID 32210827]
20. hsa-miR-326 targets the mRNA of [this gene product] [miRTarBase; PMID 26183397]
21. Small molecules without a cited paper, each acts on [this gene product]: 5328940 [CancerDrugsDB]
22. Phosphorylation at Ser131 by PRKCD [PhosphoSite, REACH, SIGNOR, Sparser; PMID 24595027, 26844696]
23. Binding partners, no direction known: CSNK2A1+CSNK2B [SPIKE; PMID 12396231]; CSNK2B [HPRD, SPIKE; PMID 12145206, 16713569]; [this gene product] [HINT, HPRD; PMID 11714927, 11847269, 12676958, 14627732, 15382229, 15632285, 16355415, 17570396, 18308335, 19683004, 19695265, 19923735, 20145243, 21315087, 23240683, 25312595, 27019961, 8652550, 9655399, 11069186]; FIBP [HPRD, Lit-BM-17; PMID 9806903]; HSPA9 [HPRD, Lit-BM-17, SPIKE; PMID 10510314, 16189514]; S100A13 [HINT, HPRD, SPIKE; PMID 11432880, 20220137, 9712836, 16189514]; SYT1 [HINT, HPRD; PMID 11432880, 20220137]; YAP1 [KEGG]

Intercellular roles and location: extracellular, intracellular, ligand, secreted
SIGNOR pathways: Luminal Breast Cancer; Rhabdomyosarcoma
NetPath pathways: Fibroblast growth factor-1 ([this gene product])
SignaLink pathways: Receptor tyrosine kinase

Target: FGF1
Identifier: P05230
Protein name: Fibroblast growth factor 1